Reaction: H+ + NADPH + 3 Malonyl-CoA + 4-Coumaroyl-CoA <-> H2O + NADP+ + 4 Coenzyme A + 3 CO2 + Isoliquiritigenin (SABIO-RK)